deoxyviolacein (cpd24291) in ModelSEED biochemistry

formula C20H13N3O2, charge 0, mass 327.0; SMILES O=C1NC(c2c[nH]c3ccccc23)=C/C1=C1\C(=O)Nc2ccccc21; InChIKey OJUJNNKCVPCATE-QGOAFFKASA-N

Synonyms: (3E)-3-[5-(1H-indol-3-yl)-2-oxo-1,2-dihydro-3H-pyrrol-3-ylidene]-1,3-dihydro-2H-indol-2-one

MetaCyc CPD-14318; ChEBI 131915

Formed in:
- O2 + H+ + deoxyviolaceinate => H2O + CO2 + deoxyviolacein (rxn23606)
- NADH + 2 O2 + 2 H+ + protodeoxyviolaceinate => 2 H2O + NAD + CO2 + deoxyviolacein (rxn52831)
- NADPH + 2 O2 + 2 H+ + protodeoxyviolaceinate => 2 H2O + NADP + CO2 + deoxyviolacein (rxn52832)